Organism: Homo sapiens

Regulation collected from pathway and interaction resources:
- IL6 (Interleukin-6) regulates transcription of [this gene product] [TransmiR; PMID 20233879]

Target: hsa-miR-519c
Identifier: MIMAT0002832